Apigenin dimethylether (cpd06909) in ModelSEED biochemistry

formula C17H13O5, charge -1, mass 298.0; SMILES COc1ccc(-c2cc(=O)c3c([O-])cc(OC)cc3o2)cc1; InChIKey LZERJKGWTQYMBB-UHFFFAOYSA-M

Synonyms: 4',7-dimethylapigenin; 5-hydroxy-4',7-dimethoxy-flavone; 5-hydroxy-7-methoxy-2-(4-methoxyphenyl)-4H-chromen-4-; Apigenin 7,4'-dimethyl ether; apigenin-7,4'-dimethyl ether

KEGG C10019; MetaCyc CPD-15631

Formed in:
- S-Adenosyl-L-methionine + Genkwanin <=> S-Adenosyl-homocysteine + H+ + Apigenin dimethylether (rxn46182)
Consumed in:
- O2 + Apigenin dimethylether + Reduced flavin <=> H2O + H+ + Flavin + 5,6-dihydroxy-7-methoxy-2-(4-methoxyphenyl)-4H- (rxn48175)